UBE2O (Homo sapiens): relations recorded in PhosphoSitePlus

UBE2O has its phosphorylation controlled by CDK2 [PMID 18669648, 18847512, 19276368, 19413330, 19651622, 19690332 and 17 more].